Phenylalanine, tyrosine and tryptophan biosynthesis in Leuconostoc mesenteroides subsp. mesenteroides ATCC 8293
Subsystem of Koduru2022 - Leuconostoc mesenteroides subsp. mesenteroides ATCC 8293 (BioModels MODEL2311240001), a genome-scale metabolic model of Leuconostoc mesenteroides subsp. mesenteroides ATCC 8293. It holds 32 reactions and 21 genes.

reaction | equation | compartment | EC | gene rule | PMID
3-deoxy-7-phosphoheptulonate synthase | D-Erythrose 4-phosphate + H2O + Phosphoenolpyruvate => 2-Dehydro-3-deoxy-D-arabino-heptonate 7-phosphate + Phosphate | cytoplasm | 2.5.1.54 | aroF | -
3-dehydroquinate synthase | 2-Dehydro-3-deoxy-D-arabino-heptonate 7-phosphate <=> 3-Dehydroquinate + Phosphate | cytoplasm | 4.2.3.4 | aroB | -
3-dehydroquinate dehydratase | 3-Dehydroquinate <=> 3-Dehydroshikimate + H2O | cytoplasm | 4.2.1.10 | LEUM_RS05660 | -
shikimate dehydrogenase | 3-Dehydroshikimate + H+ + NADPH => NADP+ + Shikimate | cytoplasm | 1.1.1.25 | aroE | -
shikimate kinase | ATP + Shikimate <=> ADP + H+ + Shikimate 5-phosphate | cytoplasm | 2.7.1.71 | LEUM_RS05670 | -
3-phosphoshikimate 1-carboxyvinyltransferase | Phosphoenolpyruvate + Shikimate 5-phosphate <=> 5-O-(1-Carboxyvinyl)-3-phosphoshikimate + Phosphate | cytoplasm | 2.5.1.19 | aroA | -
chorismate synthase | 5-O-(1-Carboxyvinyl)-3-phosphoshikimate => chorismate + Phosphate | cytoplasm | 4.2.3.5 | aroC | -
anthranilate synthase | chorismate + L-Glutamine => Anthranilate + L-Glutamate + H+ + Pyruvate | cytoplasm | 4.1.3.27 | LEUM_RS05710 and trpE | -
anthranilate phosphoribosyltransferase | Anthranilate + 5-Phospho-alpha-D-ribose 1-diphosphate => Diphosphate + N-(5-Phospho-D-ribosyl)anthranilate | cytoplasm | 2.4.2.18 | trpD | -
phosphoribosylanthranilate isomerase | N-(5-Phospho-D-ribosyl)anthranilate => 1-(2-Carboxyphenylamino)-1-deoxy-D-ribulose 5-phosphate | cytoplasm | 5.3.1.24 | LEUM_RS05725 or LEUM_RS09800 | -
indole-3-glycerol-phosphate synthase | 1-(2-Carboxyphenylamino)-1-deoxy-D-ribulose 5-phosphate + H+ => C'-(3-Indolyl)-glycerol 3-phosphate + CO2 + H2O | cytoplasm | 4.1.1.48 | trpC | -
indole-3-glycerol-phosphate lyase | C'-(3-Indolyl)-glycerol 3-phosphate <=> D-glyceraldehyde 3-phosphate + Indole | cytoplasm | 4.2.1.20 | trpA and trpB | -
tryptophan synthase subunit beta | Indole + L-Serine => H2O + L-Tryptophan | cytoplasm | 4.2.1.20 | trpA and trpB | -
aromatic amino acid aminotransferase phenylalanine | Indole-3-pyruvate + L-Phenylalanine <=> Phenylpyruvic acid + L-Tryptophan | cytoplasm | 2.6.1.58 | LEUM_RS08960 or LEUM_RS01805 or LEUM_RS06720 | -
aspartate transaminase | 2-Oxoglutarate + L-Phenylalanine <=> L-Glutamate + Phenylpyruvic acid | cytoplasm | 2.6.1.58 | LEUM_RS08960 or LEUM_RS01805 or LEUM_RS06720 | -
aromatic amino acid aminotransferase | L-Glutamate + 2-oxo-3-phenylpropanoate <=> 2-Oxoglutarate + L-Phenylalanine | cytoplasm | 2.6.1.57 | LEUM_RS08960 or LEUM_RS01805 or LEUM_RS06720 | -
aspartate transaminase | 2-Oxoglutarate + L-Tyrosine <=> 3-(4-Hydroxyphenyl)pyruvate + L-Glutamate | cytoplasm | 2.6.1.5 | LEUM_RS08960 or LEUM_RS01805 or LEUM_RS06720 | -
aromatic amino acid aminotransferase tyrosine | 4-Methyl-2-oxopentanoate + L-Tyrosine <=> 3-(4-Hydroxyphenyl)pyruvate + L-Leucine | cytoplasm | 2.6.1.5 | LEUM_RS08960 or LEUM_RS01805 or LEUM_RS06720 | -
aromatic amino acid aminotransferase tyrosine | (S)-3-Methyl-2-oxopentanoate + L-Tyrosine <=> 3-(4-Hydroxyphenyl)pyruvate + L-Isoleucine | cytoplasm | 2.6.1.5 | LEUM_RS08960 or LEUM_RS01805 or LEUM_RS06720 | -
aromatic amino acid aminotransferase tyrosine | Phenylpyruvic acid + L-Tyrosine <=> 3-(4-Hydroxyphenyl)pyruvate + L-Phenylalanine | cytoplasm | 2.6.1.5 | LEUM_RS08960 or LEUM_RS01805 or LEUM_RS06720 | -
aromatic amino acid aminotransferase tyrosine | Indole-3-pyruvate + L-Tyrosine <=> 3-(4-Hydroxyphenyl)pyruvate + L-Tryptophan | cytoplasm | 2.6.1.5 | LEUM_RS08960 or LEUM_RS01805 or LEUM_RS06720 | -
aromatic amino acid aminotransferase tryptophan | 4-Methyl-2-oxopentanoate + L-Tryptophan <=> Indole-3-pyruvate + L-Leucine | cytoplasm | 2.6.1.27 | LEUM_RS08960 or LEUM_RS01805 or LEUM_RS06720 | -
aromatic amino acid aminotransferase tryptophan | (S)-3-Methyl-2-oxopentanoate + L-Tryptophan <=> L-Isoleucine + Indole-3-pyruvate | cytoplasm | 2.6.1.27 | LEUM_RS08960 or LEUM_RS01805 or LEUM_RS06720 | -
aromatic amino acid aminotransferase phenylalanine | (S)-3-Methyl-2-oxopentanoate + L-Phenylalanine <=> L-Isoleucine + Phenylpyruvic acid | cytoplasm | 2.6.1.58 | LEUM_RS08960 or LEUM_RS01805 or LEUM_RS06720 | -
aromatic amino acid aminotransferase phenylalanine | 4-Methyl-2-oxopentanoate + L-Phenylalanine <=> L-Leucine + Phenylpyruvic acid | cytoplasm | 2.6.1.58 | LEUM_RS08960 or LEUM_RS01805 or LEUM_RS06720 | -
chorismate mutase | chorismate <=> Prephenate | cytoplasm | 5.4.99.5 | aroF | -
prephenate dehydrogenase | NAD+ + Prephenate => 3-(4-Hydroxyphenyl)pyruvate + CO2 + NADH | cytoplasm | 1.3.1.12 | LEUM_RS05675 | -
Prephenate dehydratase | H+ + Prephenate => CO2 + H2O + 2-oxo-3-phenylpropanoate | cytoplasm | 4.2.1.51 | - | -
L arogenate 2 oxoglutarate aminotransferase | L-Arogenate + Oxaloacetate <=> L-Aspartate + Prephenate | cytoplasm | 2.6.1.79 | LEUM_RS08960 | -
shikimate:NAD+ 3-oxidoreductase | 3-Dehydroshikimate + H+ + NADH => NAD+ + Shikimate | cytoplasm | 1.1.1.282 | aroE | -
amidase | H2O + (Indol-3-yl)acetamide <=> Indole-3-acetate + Ammonium | cytoplasm | 3.5.1.4 | LEUM_RS01780 | -
2-keto-4-pentenoate hydratase | H2O + 2-Oxopent-4-enoate <=> 4-Hydroxy-2-oxopentanoate | cytoplasm | 4.2.1.80 | LEUM_RS10005 | -